Automatic matches of the figure's words to Homo sapiens gene names (unchecked): LRP6, LGR5, RNF43, AXIN1, APC, GSK3B, CTNNB1, FBXW7, TCF7L2
Automatic matches of the figure's words to Mus musculus gene names (unchecked): Lrp6, Lgr5, Rnf43, Axin1, Apc, Gsk3b, Ctnnb1, Fbxw7, Tcf7l2

Caption: Mutation rates of Wnt pathway components in selected cancer entities. Percentage of cancer patients with mutations of selected canonical Wnt pathway related genes. Information was retrieved from the ICGC data portal (accessed 5/2016). The frequency of exonic mutations was determined based on cases with single nucleotide variant data in the MELA-AU, SKCA-BR, SKCM-US, PACA-US, PACA-CA, COAD-US, COCA-CN, READ-US, BRCA-UK and BRCA-US studies.
Paper: Wnt signaling in cancer. T Zhan, et al. Oncogene. 2017 Mar;36(11):1461-1473. PMC5357762, F2
Pathway figure: Mutation rates of Wnt pathway components in selected cancer entities
